# BLOC-2
Type: complex
Organism: Homo sapiens
Identifier: SIGNOR-C252
Members: HPS6, HPS3, HPS5

Curated causal relations that act on it:
- RAB22A (Ras-related protein Rab-22A) up-regulates the activity of BLOC-2 (complex) by relocalization.
  Evidence (PMID 30404817; Homo sapiens): Recycling endosomes (REs) are transient endosomal tubular intermediates of early/sorting endosomes (E/SEs) that function in cargo recycling to the cell surface and deliver the cell type-specific cargo to lysosome-related organelles such as melanosomes in melanocytes. Taken together, these findings suggest that Rab22A promotes the assembly of a BLOC-1-BLOC-2-KIF13A complex on E/SEs to generate REs that maintain cellular and organelle homeostasis.
- RAB32 (Ras-related protein Rab-32) up-regulates the activity of BLOC-2 (complex) by relocalization.
  Evidence (PMID 23247405; Homo sapiens): Rab32 and Rab38 interact physically and colocalize with BLOC-2, AP-1 and AP-3 These results indicate that Rab32 and Rab38 operate in the same pathways previously defined for AP-1, AP-3 and BLOC-2 and suggest they are the specific proteins that divert AP-1, AP-3 and BLOC-2-dependent cargoes to maturing melanosomes and away from lysosomes.
- RAB38 (Ras-related protein Rab-38) up-regulates the activity of BLOC-2 (complex) by relocalization.
  Evidence (PMID 23247405; Homo sapiens): Rab32 and Rab38 interact physically and colocalize with BLOC-2, AP-1 and AP-3 These results indicate that Rab32 and Rab38 operate in the same pathways previously defined for AP-1, AP-3 and BLOC-2 and suggest they are the specific proteins that divert AP-1, AP-3 and BLOC-2-dependent cargoes to maturing melanosomes and away from lysosomes.
- HPS3 (BLOC-2 complex member HPS3) is a component of BLOC-2 (complex).
  Evidence (PMID 15030569; Homo sapiens): Characterization of BLOC-2, a complex containing the Hermansky-Pudlak syndrome proteins HPS3, HPS5 and HPS6
- HPS5 (BLOC-2 complex member HPS5) is a component of BLOC-2 (complex).
  Evidence (PMID 15030569; Homo sapiens): Characterization of BLOC-2, a complex containing the Hermansky-Pudlak syndrome proteins HPS3, HPS5 and HPS7
- HPS6 (BLOC-2 complex member HPS6) is a component of BLOC-2 (complex).
  Evidence (PMID 15030569; Homo sapiens): Characterization of BLOC-2, a complex containing the Hermansky-Pudlak syndrome proteins HPS3, HPS5 and HPS8